TBX2 and TBX3 act downstream of canonical WNT signaling in patterning and differentiation of the mouse ureteric mesenchyme - PMID:30478225 - KRC
GO-CAM causal activity model. Organism: Mus musculus.
Gene products: Ctnnb1, Tbx2, Tbx3

Activities:
1. activity of Ctnnb1 [PMID 30478225]
   part of: positive regulation of transcription elongation by RNA polymerase II (part of canonical Wnt signaling pathway (part of mesenchymal stem cell differentiation (part of embryonic organ development)); occurs in ureteral mesenchyme; input Tbx2; input Tbx3) [PMID 30478225]
2. activity of Tbx2 [PMID 30478225]
   is causally upstream of or within step 3 (smooth muscle cell differentiation) [PMID 30478225]
3. smooth muscle cell differentiation
   occurs in: ureteral mesenchyme [PMID 30478225]
   is causally upstream of, positive effect (+) step 4 (ureteric peristalsis) [PMID 30478225]
4. ureteric peristalsis
   occurs in: ureter [PMID 30478225]
5. activity of Tbx3 [PMID 30478225]
   is causally upstream of or within step 6 (smooth muscle cell differentiation) [PMID 30478225]
6. smooth muscle cell differentiation
   occurs in: ureteral mesenchyme [PMID 30478225]
   is causally upstream of, positive effect (+) step 7 (ureteric peristalsis) [PMID 30478225]
7. ureteric peristalsis
   occurs in: ureter [PMID 30478225]